Pathway: L-tryptophan biosynthesis
Organism: Escherichia coli (strain UTI89 / UPEC)

Class: Amino-acid biosynthesis

Sub-pathway: L-tryptophan from chorismate
Step 5 of 5: Tryptophan synthase alpha chain, gene trpA (UTI89_C1529), UniProt Q1RCA7, EC 4.2.1.20
  (1S,2R)-1-C-(indol-3-yl)glycerol 3-phosphate + L-serine = D-glyceraldehyde 3-phosphate + L-tryptophan + H2O [RHEA:10532]
  Evidence for the pathway: by sequence model
Step 5 of 5: Tryptophan synthase beta chain, gene trpB (UTI89_C1530), UniProt Q1RCA6, EC 4.2.1.20
  (1S,2R)-1-C-(indol-3-yl)glycerol 3-phosphate + L-serine = D-glyceraldehyde 3-phosphate + L-tryptophan + H2O [RHEA:10532]
  Cofactors: pyridoxal 5'-phosphate
  Evidence for the pathway: by sequence model
